Organism: Salmonella heidelberg (strain SL476)

Member: 7-cyano-7-deazaguanine synthase, gene queC (SeHA_C0558), UniProt B4T9F0, EC 6.3.4.20
  7-carboxy-7-carbaguanine + NH4(+) + 2 ATP => 7-cyano-7-carbaguanine + 2 AMP + 2 diphosphate + 2 H(+) [RHEA:27982]
  7-carboxy-7-carbaguanine + ATP + H(+) => 7-carboxyadenylyl-7-carbaguanine + diphosphate [RHEA:85175]
  7-carboxyadenylyl-7-carbaguanine + NH4(+) => 7-amido-7-carbaguanine + AMP + 2 H(+) [RHEA:85179]
  7-amido-7-carbaguanine + ATP => 7-iminomethyladenylyl-7-carbaguanine + diphosphate [RHEA:85183]
  7-iminomethyladenylyl-7-carbaguanine => 7-cyano-7-carbaguanine + AMP + H(+) [RHEA:85187]
  Cofactors: Zn(2+)
  Function: Catalyzes the ATP-dependent conversion of 7-carboxy-7-deazaguanine (CDG) to 7-cyano-7-deazaguanine (preQ(0)).
  Evidence for the pathway: by sequence model

Pathway: 7-cyano-7-deazaguanine biosynthesis (purine metabolism) in Salmonella heidelberg (strain SL476).
